Category: Lipoprotein
Organism: Homo sapiens
Source: UniProt keyword, keyword

Members (904):
1. 113, ABCA1, ABCG1, ABHD17A, ABHD17B, ABHD17C, ABL1, ABL2, ACHE, ADORA1, ADORA2B, ADORA3, ADRA1A, ADRA1B, ADRA1D, ADRA2A, ADRA2B, ADRB1, ADRB2, ADRB3, AGTR1, AIFM2, AKAP12, AKAP5, AKAP7, ALDH3B1, ALDH3B2, ALPG, ALPI, ALPL, ALPP, AMFR, ANK1, ANKIB1, ANXA13, AP1AR, APOA1, APOB, AQP4, AR, ARC, ARF1, ARF3, ARF4, ARF5, ARF6, ARL1, ARL11, ARL13B, ARL14
2. ARL17A, ARL2, ARL3, ARL4A, ARL4C, ARL4D, ARL5A, ARL5B, ARL5C, ARL6, ARMC3, ART1, ART3, ART4, ASGR1, ASGR2, AVPR1A, AVPR2, BAALC, BACE1, BASP1, BCAN, BDKRB1, BDKRB2, BFSP1, BLK, BORCS5, BROX, BRS3, BSN, BSND, BST1, BST2, BTBD7, C2orf88, CA4, CABP1, CABP2, CACNG8, CALHM1, CALHM3, CAMK1G, CAMK2A, CANX, CASP6, CAV1, CCDC198, CCDC69, CCKAR, CCKBR
3. CCN3, CCNY, CCR5, CD109, CD14, CD151, CD160, CD177, CD24, CD36, CD4, CD48, CD52, CD55, CD59, CD63, CD7, CD80, CD82, CD8A, CD8B, CD9, CDC42, CDC42SE1, CDC42SE2, CDH13, CDK5R1, CDK5R2, CEACAM5, CEACAM6, CEACAM7, CEACAM8, CENPE, CENPF, CFC1, CFTR, CGAS, CHCHD3, CHCHD6, CHIC1, CHIC2, CHMP3, CHMP5, CHMP6, CHP1, CHP2, CHRNA4, CIB1, CKAP4, CLDN15
4. CLIP3, CLN3, CNP, CNR1, CNTFR, CNTN1, CNTN2, CNTN3, CNTN4, CNTN5, CNTN6, CPD, CPLX3, CPLX4, CPM, CPO, CRACR2A, CRIPTO, CXADR, CYB5R3, CYRIA, CYRIB, CYS1, DCUN1D3, DDX46, DEGS1, DEGS2, DHH, DIRAS1, DIRAS2, DIRAS3, DIXDC1, DLG2, DLG4, DNAJA1, DNAJA2, DNAJA4, DNAJB2, DNAJC5, DNAJC5B, DNAJC5G, DPEP1, DPEP2, DPEP3, DRD1, DRD2, DRD3, DRD4, DRD5, DSG2
5. DST, DUSP15, DUSP22, DYM, EDNRB, EEPD1, EFNA1, EFNA2, EFNA3, EFNA4, EFNA5, EFR3A, EFR3B, EGFR, EHBP1, ENPP6, ENTPD1, EPB42, EPHX2, ERAS, ERVK-10, ERVK-19, ERVK-21, ERVK-24, ERVK-5, ERVK-6, ERVK-7, ERVK-8, ERVK-9, ESR1, F2RL1, F3, FAM131B, FAS, FBXL2, FCER2, FCGR3B, FGR, FLOT2, FMNL1, FMNL2, FMNL3, FOLR1, FOLR2, FRS2, FRS3, FXYD1, FYN, GABARAP, GABARAPL1
6. GABARAPL2, GABARAPL3, GABRG1, GABRG2, GABRG3, GAD2, GALR1, GALR3, GAP43, GAS1, GBP1, GBP2, GBP5, GFRA1, GFRA2, GFRA3, GFRA4, GHRL, GLIPR1L1, GLIPR2, GLUL, GML, GNA11, GNA12, GNA13, GNAI1, GNAI2, GNAI3, GNAL, GNAO1, GNAQ, GNAS, GNAT1, GNAT2, GNAT3, GNAZ, GNG10, GNG11, GNG12, GNG13, GNG2, GNG3, GNG4, GNG5, GNG5B, GNG7, GNG8, GNGT1, GNGT2, GOLGA7
7. GOLGA7B, GOLIM4, GORASP1, GORASP2, GP2, GPA33, GPC1, GPC2, GPC3, GPC4, GPC5, GPC6, GPHN, GPIHBP1, GPM6A, GPR12, GPR3, GPR6, GPRIN1, GRIA1, GRIA2, GRIA3, GRIA4, GRK1, GRK4, GRK6, GRK7, GRPR, GSDMA, GSDMB, GSDMC, GSDMD, GSDME, GSK3B, GUCA1A, GUCA1B, GUCA1C, H3-3A, H3C11, H3C15, HAVCR2, HCCS, HCK, HCN2, HERVK, HHAT, HID1, HJV, HMGCLL1, HPCA
8. HPCAL1, HPCAL4, HRAS, HRH2, HTR1B, HTR2B, HTR7, HTT, HYAL2, IFITM1, IFITM10, IFITM2, IFITM3, IFITM5, IFNAR1, IGF2R, IGSF21, IGSF8, IHH, IL1A, INPP5A, INPP5B, INPP5E, ITGA3, ITGA6, ITGB4, ITLN1, ITPR1, IVL, IZUMO1R, JAM3, JMY, KCNA1, KCNA10, KCNA2, KCNA3, KCNA5, KCNA6, KCNA7, KCNIP2, KCNIP3, KCNMA1, KMT2C, KRAS, LAMTOR1, LANCL2, LAT, LAT2, LCK, LDLRAD1
9. LDLRAD2, LDLRAD3, LHCGR, LIME1, LMNA, LMNB1, LMNB2, LNPK, LPAR2, LPAR3, LPAR6, LRP6, LRRC57, LSAMP, LY6D, LY6E, LY6G6C, LY6G6D, LY6H, LY6K, LY6L, LY6S, LYN, LYNX1, LYPD1, LYPD2, LYPD3, LYPD4, LYPD5, LYPD6, LYPD6B, LYPD8, LYPLA2, LZTS1, MAG, MAL, MAP1LC3A, MAP1LC3B, MAP1LC3B2, MAP1LC3C, MAP6, MAP6D1, MAPK10, MARCKS, MARCKSL1, MAVS, MBLAC2, MC1R, MC2R, MC3R
10. MC4R, MC5R, MCOLN1, MDGA1, MDGA2, MEAK7, MELTF, MGRN1, MGST3, MICA, MIEN1, MIP, MME, MMP17, MMP25, MPP1, MRAS, MREG, MS4A1, MSLN, MSRA, MTARC1, MUC1, MYMK, MYOC, NAA40, NAP1L1, NCALD, NCAM1, NCDN, NCS1, NDE1, NDEL1, NDUFAF4, NDUFB7, NEGR1, NEU3, NEURL1, NFKB1, NHSL3, NIBAN1, NIBAN2, NKD1, NKD2, NLRP3, NMBR, NMNAT2, NOD1, NOD2, NOL3
11. NOS3, NPBWR2, NPHP3, NPHS2, NPY1R, NPY2R, NPY4R, NPY4R2, NPY5R, NRAS, NRN1, NRN1L, NSMF, NT5E, NTM, NTNG1, NTNG2, NTSR1, NTSR2, NUMA1, OAS1, OAS2, OLR1, OMG, OPCML, OPN3, OPN5, OPRD1, OPRK1, OPRL1, OPRM1, OTOA, P2RX7, PAFAH2, PAG1, PAK2, PALD1, PALM, PALM2AKAP2, PALM3, PARK7, PCARE, PCMTD1, PCMTD2, PCSK7, PDE2A, PDE6A, PDE6B, PDE6C, PECAM1
12. PEX19, PGR, PHACTR2, PHF24, PHKA1, PHKA2, PHKB, PI4K2A, PICK1, PIK3R4, PKD2L1, PLA2G4C, PLAUR, PLCB1, PLD1, PLD2, PLEKHN1, PLET1, PLIN2, PLN, PLP1, PLSCR1, PLSCR2, PLSCR3, PLSCR4, PORCN, PPM1A, PPM1B, PPM1G, PPP1R16A, PPP1R16B, PPP3R1, PPP3R2, PPT1, PRCD, PRDX3, PRDX5, PRICKLE1, PRICKLE2, PRKAB1, PRKACA, PRKACB, PRKACG, PRKG2, PRMT8, PRND, PRNP, PRR7, PRSS21, PRSS41
13. PRSS42P, PRSS55, PSCA, PSKH1, PSMC1, PTGER3, PTGIR, PTP4A1, PTP4A2, PTP4A3, RAB10, RAB11A, RAB11B, RAB12, RAB13, RAB14, RAB15, RAB17, RAB18, RAB19, RAB1A, RAB1B, RAB1C, RAB20, RAB21, RAB22A, RAB23, RAB24, RAB25, RAB26, RAB27A, RAB27B, RAB28, RAB29, RAB2A, RAB2B, RAB30, RAB31, RAB32, RAB33A, RAB33B, RAB34, RAB35, RAB36, RAB37, RAB38, RAB39A, RAB39B, RAB3A, RAB3B
14. RAB3C, RAB3D, RAB40A, RAB40AL, RAB40B, RAB40C, RAB41, RAB42, RAB43, RAB44, RAB4A, RAB4B, RAB5A, RAB5B, RAB5C, RAB6A, RAB6B, RAB7A, RAB7B, RAB8A, RAB8B, RAB9A, RAB9B, RAC1, RAC2, RAC3, RAET1G, RAET1L, RALA, RALB, RAP1A, RAP1B, RAP1BL, RAP2A, RAP2B, RAP2C, RAPSN, RASD1, RASD2, RASL10A, RASL10B, RBSN, RCVRN, RECK, REP15, RFFL, RFTN1, RFTN2, RGMA, RGMB
15. RGS10, RGS16, RGS19, RGS20, RGS4, RGS7, RGS7BP, RHD, RHEB, RHEBL1, RHO, RHOA, RHOB, RHOC, RHOD, RHOF, RHOG, RHOH, RHOJ, RHOQ, RHOU, RHOV, RND1, RND2, RND3, RNF11, RNF125, RNF141, RNF157, RP2, RPE65, RPGR, RPL15, RPS11, RPS8, RRAS, RRAS2, RTL8C, RTN4R, RTN4RL1, RTN4RL2, S1PR1, S1PR2, S1PR4, S1PR5, SCARB1, SCIMP, SCRIB, SCYL3, SEC61B
16. SELP, SEMA7A, SERINC1, SFTPC, SGMS2, SHH, SLA, SLA2, SLC1A2, SLC2A4, SLC44A1, SLC4A1, SLC4A2, SLC4A3, SLC6A2, SLC9A1, SMPD3, SMPDL3B, SNAP23, SNAP25, SOD1, SORT1, SPACA4, SPAM1, SPECC1, SPRED1, SPRED3, SPRN, SQSTM1, SRC, SSTR1, SSTR2, SSTR4, SSTR5, STING1, STK11, STK16, STK32A, STMN2, STMN3, STMN4, STMND1, STOM, STOML2, SVIP, SYDE1, SYT1, SYT7, TACC1, TACR1
17. TACR2, TACR3, TBC1D3, TBC1D3B, TBC1D3C, TBC1D3D, TBC1D3E, TBC1D3F, TBC1D3G, TBC1D3H, TBC1D3I, TBC1D3K, TBC1D3L, TECTA, TECTB, TESC, TEX101, TFPI, TFRC, TGFA, TGM1, THY1, TIAM1, TIAM2, TICAM2, TLR9, TMEM106B, TMEM106C, TMEM63B, TMPRSS15, TMX1, TNF, TNFRSF10C, TNFRSF21, TRAPPC3, TRAPPC3L, TREH, TREML1, TRPM7, TSPAN12, TUSC2, TXK, UBL3, UCHL1, ULBP1, ULBP2, ULBP3, UMOD, UNC5B, USP32
18. VAMP8, VCL, VNN1, VNN2, VSNL1, VTCN1, WNT1, WNT10A, WNT10B, WNT11, WNT16, WNT2, WNT2B, WNT3, WNT3A, WNT4, WNT5A, WNT5B, WNT6, WNT7A, WNT7B, WNT8A, WNT8B, WNT9A, WNT9B, XPNPEP2, YES1, YKT6, ZDHHC1, ZDHHC11, ZDHHC11B, ZDHHC12, ZDHHC13, ZDHHC14, ZDHHC15, ZDHHC17, ZDHHC18, ZDHHC2, ZDHHC20, ZDHHC21, ZDHHC22, ZDHHC23, ZDHHC24, ZDHHC3, ZDHHC4, ZDHHC5, ZDHHC6, ZDHHC7, ZDHHC8, ZDHHC9
19. ZFAND2B, ZNRF1, ZNRF2, ZZEF1